MNXR191205: isocitrate dehydrogenase (NADP+)

Reaction: (S)-oxalosuccinate (MNXM1093495) + H(+) (MNXM1) + NADPH (MNXM738702) = D-threo-isocitrate (MNXM162) + NADP(+) (MNXM5)
Mass and charge balanced.
EC numbers: 1.1.1.-; 1.1.1.42 (isocitrate dehydrogenase (NADP(+)))

The same reaction in each source database:
- MetaCyc RXN-9951 (isocitrate dehydrogenase (NADP+); IDH (ambiguous); IDP; IDP1; IDP2; IDP3; NADP isocitric dehydrogenase; NADP+-ICDH; NADP+-IDH; NADP+-linked isocitrate dehydrogenase; NADP-dependent isocitric dehydrogenase; NADP-linked isocitrate dehydrogenase; NADP-specific isocitrate dehydrogenase; dual-cofactor-specific isocitrate dehydrogenase; isocitrate (NADP) dehydrogenase; isocitrate (nicotinamide adenine dinucleotide phosphate) dehydrogenase; isocitrate dehydrogenase (NADP-dependent); isocitrate:NADP+ oxidoreductase (decarboxylating); oxalosuccinate decarboxylase; oxalsuccinic decarboxylase; triphosphopyridine nucleotide-linked isocitrate dehydrogenase-oxalosuccinate carboxylase): D-threo-isocitrate + NADP+ <=> oxalosuccinate + NADPH + H+
- Rhea 25588: D-threo-isocitrate + NADP(+) = (S)-oxalosuccinate + NADPH + H(+)
- ModelSEED rxn15278 (Isocitrate:NADP+ oxidoreductase; IDH (ambiguous); IDP; IDP1; IDP2; IDP3; NADP isocitric dehydrogenase; NADP+-ICDH; NADP+-IDH; NADP+-linked isocitrate dehydrogenase; NADP-dependent isocitrate dehydrogenase; NADP-dependent isocitric dehydrogenase; NADP-linked isocitrate dehydrogenase; NADP-specific isocitrate dehydrogenase; R01899; dual-cofactor-specific isocitrate dehydrogenase; isocitrate (NADP) dehydrogenase; isocitrate (nicotinamide adenine dinucleotide phosphate) dehydrogenase; isocitrate dehydrogenase (NADP+); isocitrate dehydrogenase (NADP-dependent); isocitrate:NADP+ oxidoreductase (decarboxylating); oxalosuccinate decarboxylase; oxalsuccinic decarboxylase; triphosphopyridine nucleotide-linked isocitrate dehydrogenase-oxalosuccinate carboxylase): NADP + D-threo-Isocitric acid = NADPH + H+ + Oxalosuccinate
- ModelSEED rxn25947 (IDP1; IDH (ambiguous); IDP; IDP2; IDP3; Isocitrate:NADP+ oxidoreductase; NADP isocitric dehydrogenase; NADP+-ICDH; NADP+-IDH; NADP+-linked isocitrate dehydrogenase; NADP-dependent isocitrate dehydrogenase; NADP-dependent isocitric dehydrogenase; NADP-linked isocitrate dehydrogenase; NADP-specific isocitrate dehydrogenase; RXN-9951.m; dual-cofactor-specific isocitrate dehydrogenase; isocitrate (NADP) dehydrogenase; isocitrate (nicotinamide adenine dinucleotide phosphate) dehydrogenase; isocitrate dehydrogenase (NADP+); isocitrate dehydrogenase (NADP-dependent); isocitrate:NADP+ oxidoreductase (decarboxylating); oxalosuccinate decarboxylase; oxalsuccinic decarboxylase; triphosphopyridine nucleotide-linked isocitrate dehydrogenase-oxalosuccinate carboxylase): NADP + D-threo-Isocitric acid = NADPH + H+ + Oxalosuccinate
- ModelSEED rxn25948 (IDP1; IDH (ambiguous); IDP; IDP2; IDP3; Isocitrate:NADP+ oxidoreductase; NADP isocitric dehydrogenase; NADP+-ICDH; NADP+-IDH; NADP+-linked isocitrate dehydrogenase; NADP-dependent isocitrate dehydrogenase; NADP-dependent isocitric dehydrogenase; NADP-linked isocitrate dehydrogenase; NADP-specific isocitrate dehydrogenase; RXN-9951.x; dual-cofactor-specific isocitrate dehydrogenase; isocitrate (NADP) dehydrogenase; isocitrate (nicotinamide adenine dinucleotide phosphate) dehydrogenase; isocitrate dehydrogenase (NADP+); isocitrate dehydrogenase (NADP-dependent); isocitrate:NADP+ oxidoreductase (decarboxylating); oxalosuccinate decarboxylase; oxalsuccinic decarboxylase; triphosphopyridine nucleotide-linked isocitrate dehydrogenase-oxalosuccinate carboxylase): NADP + D-threo-Isocitric acid = NADPH + H+ + Oxalosuccinate
